Protein: RPS10 (ribosomal protein S10)
Species: Homo sapiens
Database: PhosphoSitePlus regulatory sites
Protein type: Nucleolus; RNA-binding; Ribosomal; Translation
UniProt: P46783

Modified sites with a known effect (4):
- K138 ubiquitylation: AVPPGADkKAEAGAG | process: translation, altered | note: translational read-through of poly(A) mRNA sequence (KAAA) 20, ZNF598 plays a role in this process | PMID 32324387
- K139 ubiquitylation: VPPGADKkAEAGAGS | process: translation, altered | note: translational read-through of poly(A) mRNA sequence (KAAA) 20, ZNF598 plays a role in this process | PMID 32324387
- R158 methylation: QFRGGFGrGRGQPPQ | function: protein stabilization; molecular association, regulation; intracellular localization | protein binding: NPM1 (induced) | note: localization in the granular component (GC) region of the nucleolus; efficient assembly of RPS10 into ribosomes and protein synthesis | PMID 20159986
- R160 methylation: RGGFGRGrGQPPQ__ | function: protein stabilization; molecular association, regulation; intracellular localization | protein binding: NPM1 (induced) | note: localization in the granular component (GC) region of the nucleolus; efficient assembly of RPS10 into ribosomes and protein synthesis | PMID 20159986
